Regulon: RutR regulon
Species: Moritella sp. PE36
Database: RegPrecise 3
Biological process: Pyrimidine utilization
Effector: Uracil
Regulator family: TetR
Regulator locus tag: PE36_18369
Regulog: RutR - Psychromonadaceae/Aeromonadales
Regulator type: Transcription factor
Regulation mode: repressor
Size: 8 genes in 4 operons
Method: comparative genomics reconstruction; positions are relative to the first gene's start codon

Regulated operons:
- rutR. Site: AACTGACTCCCGGGTCAAGT at -155 (score 4.1). Genes: rutR (PE36_18369): Transcriptional regulator RutR of pyrimidine catabolism, TetR family.
- gpt. Site: ACTTGTCCCAAGGGTCAAGT at -146 (score 4.7). Genes: gpt (PE36_22205): Xanthine-guanine phosphoribosyltransferase (EC 2.4.2.22).
- xdhA-xdhB-xdhC-guaD. Site: ACTTGACTCGAGGGTCAGGT at -118 (score 5.1). Genes: xdhA (PE36_18399): Xanthine dehydrogenase, iron-sulfur cluster and FAD-binding subunit A (1.17.1.4); xdhB (PE36_18394): Xanthine dehydrogenase, molybdenum binding subunit (EC 1.17.1.4); xdhC (PE36_18389): XdhC protein (assists in molybdopterin insertion into xanthine dehydrogenase); guaD (PE36_18384): Guanine deaminase (EC 3.5.4.3).
- pbuT-xpt. Site: TATTGACCATCAAGTCAATT at -379 (score 5.3). Genes: pbuT (PE36_19145): Xanthine/uracil permease; xpt (PE36_19150): Xanthine phosphoribosyltransferase (EC 2.4.2.22).
